Pathway figure: Allicin in Digestive System Cancer: From Biological Effects to Clinical Treatment
Paper: Allicin in Digestive System Cancer: From Biological Effects to Clinical Treatment. Yang Zhou, et al. Front Pharmacol. 2022;13:903259. PMC9234177, F5
Automatic matches of the figure's words to Homo sapiens gene names (unchecked): WARS1, MTOR, PIK3CA, PIK3CB, PIK3CD, PIK3CG, PIK3R3, PIK3R4, PIK3R5, PIK3R6, PIK3R1, PIK3R2, CDKN1A, TCEAL1, NSG1, H3P16, CDKN2A, H3P10, VEGFA, VEGFB, VEGFC, VEGFD, PGF, PLAUR, PRKAA1, PRKAA2, PRKAB1, PRKAB2, PRKAG1, PRKAG2, PRKAG3, SPMIP9, GABPA, NFE2L2, STAT3, FASTK, FOXD3-AS1

Caption: Allicin acts against digestive system cancers in vitro. The anticancer effect of allicin in vitro is mainly reflected in five aspects, including inhibiting proliferation, inducing apoptosis, inducing autophagy, inhibiting angiogenesis, invasion, and metastasis, and enhancing the sensitivity of tumor chemotherapy. It depletes intracellular glutathione (GSH) and up-regulates p21WAF1 and p16INK4 genes to block the cell cycle and inhibit cell proliferation. It activates both endogenous and exogenous apoptotic pathways by regulating intracellular signaling pathways, inhibiting telomerase activity, and regulating the activity of apoptosis-related proteins. In addition, it also down-regulates the PI3K/mTOR signaling pathway and up-regulates the AMPK/TSC2 and Beclin-1 signaling pathways to induce the P53 mediated autophagy. It inhibits tumor angiogenesis, migration, and metastasis by down-regulating VEGF, u-PAR, and HPA. Moreover, via ROS -mediated mitochondrial pathway, it exerts the chemosensitization effect towards tumor cells.
